mRNA cleavage factor complex (CFI)
Organism: Saccharomyces cerevisiae S288C
Source: CYC2008 curated catalogue

Subunits:
- CLP1
- HRP1
- PCF11
- RNA14
- RNA15

Method: Affinity Capture-Western
References: PMID 11344258